Caption: Schematic representation of the amyloid precursor protein (APP) processing. The schematic image presents the amyloidogenic pathway of the APP processing via β- and γ-secretases
Paper: Dynamic Nature of presenilin1/γ-Secretase: Implication for Alzheimer’s Disease Pathogenesis. Katarzyna Marta Zoltowska, et al. Mol Neurobiol. ;55(3):2275-2284. PMC5610083, F1
Pathway figure: Schematic representation of the amyloid precursor protein (APP) processing
